Pathway figure: A leucine-rich diet modulates the mTOR cell signalling pathway in the gastrocnemius muscle under different Walker-256 tumour growth conditions
Paper: A leucine-rich diet modulates the mTOR cell signalling pathway in the gastrocnemius muscle under different Walker-256 tumour growth conditions. Bread Cruz, et al. BMC Cancer. 2019;19:349. PMC6458732, Fig. 6
Text mining of the figure suggests these Homo sapiens genes: IRS1, IL6, MTOR, STAT3

Caption: A scheme showing variations of key phosphorylated protein concentrations in the gastrocnemius muscle under the influence of tumour development on different days of the experimental protocol (7th, 14th and 21st day), and under the influence of nutritional supplementation with leucine
